Organism: Homo sapiens

Regulation collected from pathway and interaction resources:
1. FOXP3 (Forkhead box protein P3) regulates transcription of [this gene product] [HTRIdb; PMID 20554955]

Intercellular roles and location: cell surface, ecm, extracellular, plasma membrane, secreted

Target: IGHV1-3
Identifier: A0A0C4DH29
Protein name: Immunoglobulin heavy variable 1-3